Chlorobiocic acid + dTDP-5-dimethyl-L-lyxose <=> Novclobiocin 105 + dTDP
KEGG reaction R06773

[Equation]
Chlorobiocic acid + dTDP-5-dimethyl-L-lyxose <=> Novclobiocin 105 + dTDP

[Compounds]
  dTDP (C00363, C10H16N2O11P2)
  Chlorobiocic acid (C12471, C21H18ClNO6)
  Novclobiocin 105 (C12472, C28H30ClNO10)
  dTDP-5-dimethyl-L-lyxose (C12481, C17H28N2O15P2)

[Substrate-product pairs]
  dTDP / dTDP-5-dimethyl-L-lyxose (RC00005)
  Chlorobiocic acid / Novclobiocin 105 (RC00171)

[Pathways]
  Novobiocin biosynthesis (map00401)
  Biosynthesis of secondary metabolites (map01110)

[Orthologs]
  L-demethylnoviosyl transferase (novM, cloM, K12711)

[Comment]
  glycosyl transferase, CloM
